6-oxocyclohex-1-ene-1-carbonyl-CoA hydratase
EC 3.7.1.21
Class: Hydrolases > Acting on carbon-carbon bonds > In ketonic substances
Systematic name: 6-oxocyclohex-1-ene-1-carbonyl-CoA hydrolase (ring-opening)
Also called: 6-oxocyclohex-1-ene-1-carbonyl-CoA hydrolase; 6-oxocyclohex-1-ene-1-carbonyl-CoA hydrolase (decyclizing)

## Reaction
6-oxocyclohex-1-ene-1-carbonyl-CoA + 2 H2O = 3-hydroxypimeloyl-CoA (overall reaction)
(1a) 6-oxocyclohex-1-ene-1-carbonyl-CoA + H2O = 2-hydroxy-6-oxocyclohexane-1-carbonyl-CoA
(1b) 2-hydroxy-6-oxocyclohexane-1-carbonyl-CoA + H2O = 3-hydroxypimeloyl-CoA

## Reactions in KEGG
6-Oxocyclohex-1-ene-1-carbonyl-CoA + 2 H2O <=> 3-Hydroxypimeloyl-CoA (R05594)
6-Oxocyclohex-1-ene-1-carbonyl-CoA + H2O <=> 2-Hydroxy-6-oxocyclohexane-1-carbonyl-CoA (R10696)
2-Hydroxy-6-oxocyclohexane-1-carbonyl-CoA + H2O <=> 3-Hydroxypimeloyl-CoA (R05593)

## Substrates
6-oxocyclohex-1-ene-1-carbonyl-CoA; H2O; 2-hydroxy-6-oxocyclohexane-1-carbonyl-CoA

## Products
3-hydroxypimeloyl-CoA; 2-hydroxy-6-oxocyclohexane-1-carbonyl-CoA

## Pathways
Benzoate degradation (map00362)
Metabolic pathways (map01100)
Microbial metabolism in diverse environments (map01120)

## Comment
The enzyme, which participates in the anaerobic benzoyl-CoA degradation pathway in certain organisms, catalyses the addition of one molecule of water to the double bound of 6-oxocyclohex-1-ene-1-carbonyl-CoA followed by the hydrolytic C-C cleavage of the alicyclic ring.

## Orthologs
6-oxocyclohex-1-ene-carbonyl-CoA hydrolase (oah, K07539)

## History
EC 3.7.1.21 created 2014

## References
Laempe D et al. 6-Hydroxycyclohex-1-ene-1-carbonyl-CoA dehydrogenase and 6-oxocyclohex-1-ene-1-carbonyl-CoA hydrolase, enzymes of the benzoyl-CoA pathway of anaerobic aromatic metabolism in the denitrifying bacterium Thauera aromatica. Eur J Biochem 263:420-9 (1999) PMID:10406950
Kuntze K et al. 6-Oxocyclohex-1-ene-1-carbonyl-coenzyme A hydrolases from obligately anaerobic bacteria: characterization and identification of its gene as a functional marker for aromatic compounds degrading anaerobes. Environ Microbiol 10:1547-56 (2008) PMID:18312395
